Pathway figure: Model of PRRSV-mediated manipulation of the AMPK–ACC1 pathway
Paper: Fatty Acids Regulate Porcine Reproductive and Respiratory Syndrome Virus Infection via the AMPK-ACC1 Signaling Pathway. Siwen Long, et al. Viruses. 2019 Dec;11(12):1145. PMC6950460, F7
Candidate Homo sapiens genes, from OCR of the figure and alias matching: FASN

Caption: Model of PRRSV-mediated manipulation of the AMPK–ACC1 pathway. Acetyl-CoA is metabolized to malonyl-CoA via ACC1, which is then transformed into palmitates by FA synthase (FASN). Palmitates are prolonged through FA elongase to form saturated FAs, which are subsequently metabolized to unsaturated FAs by desaturase. PRRSV infection activated AMPK, thus resulting in an increased level of phosphorylated ACC1 (inactive form) to block FA synthesis. Pharmacological agents targeting various steps of FA synthesis pathway, such as C75 (inhibitor of FASN), CP-640186 (inhibitor of ACC1), and A769662 (activator of AMPK), suppressed FA biosynthesis and subsequently inhibited the replication of PRRSV. In summary, host cells limit PRRSV infection via the AMPK–ACC1 pathway.
